Possible Homo sapiens genes, matched automatically to the figure's text: ADIPOR1, ADIPOR2, LEPR, JAK2, STAT3, TLR4, SOCS3, IL6, VCAM1, ICAM1, POMC, AGRP

Caption: Comparative signaling pathways mediated by adiponectin, leptin and resistin. Adiponectin, leptin, and resistin bind to their receptors AdipoR1/2, LepR, and CAP-1, respectively. Resistin also binds to TLR4. AdipoR1/2 recruits APPL1 and activates p38MAPK, AMPK and PI3K/Akt pathways, increasing (↑) glucose uptake and adipogenesis. Simultaneously, adiponectin decreases (↓) pro-inflammatory response and promotes vasoprotection (orange). The engagement of leptin with LepR leads to JAK2 activation, initiating STAT3 dimerization. JAK2/STAT3 induction correlates with SOCS3 production, which, in turn, mediates a negative feedback on JAK2/STAT3 signaling. Similar to AdipoR1/2, LepR can induce AMPK and PI3K/Akt pathways. In contrast to adiponectin, leptin causes a pro-inflammatory response along with oxidative stress. Moreover, leptin contributes to insulin resistance by stimulating JNK activity (green). Under resistin action, CAP-1 induces the production of cAMP by the adenylyl cyclase (AC) that activates PKA. Interconnected PKA/TLR4 signaling pathways converge to recruit NF-κB, leading to inflammation and insulin resistance (yellow)
Paper: Adipokines and Bacterial Metabolites: A Pivotal Molecular Bridge Linking Obesity and Gut Microbiota Dysbiosis to Target. Teva Turpin, et al. Biomolecules. 2023 Dec;13(12). PMC10742113, F1
Pathway figure: Comparative signaling pathways mediated by adiponectin, leptin and resistin
